cactin (ZFIN:ZDB-GENE-060503-322)
GO-CAM causal activity model. Organism: Danio rerio.

Annotated activities:
- cactin acts causally upstream of or within neural retina development [mutant phenotype: PMID 20348034]